Reaction: (R)-pantothenate (MNXM1371612) + H(+) (MNXM1) + ADP (MNXM40333) + phosphate (MNXM9) = beta-alanine (MNXM144) + ATP (MNXM3) + (R)-pantoate (MNXM593)
Mass and charge balanced.

The same reaction in each source database:
- KEGG: ATP + (R)-Pantoate + beta-Alanine <=> ADP + Orthophosphate + Pantothenate
- MetaCyc: (R)-pantoate + beta-alanine + ATP => (R)-pantothenate + ADP + phosphate + H+
- Rhea: (R)-pantoate + beta-alanine + ATP = (R)-pantothenate + ADP + phosphate + H(+)
- ModelSEED: ATP + beta-Alanine + Pantoate = ADP + Phosphate + H+ + PAN

Names: (R)-pantoate:beta-alanine ligase (ADP-forming); pantoate--beta-alanine ligase (ADP-forming)
EC numbers: 6.3.2.44 (pantoate--beta-alanine ligase (ADP-forming))
Source identifiers: KEGG R10821, MetaCyc RXN-14175, Rhea 27590, ModelSEED rxn41113
MetaNetX MNXR114136
